Organism: Homo sapiens
Source: miRTarBase
Content: experimentally tested microRNA to target interactions; genes are those of the organism named

Repressed targets with strong evidence (3):
- PDCD10 (programmed cell death 10): Luciferase reporter assay, qRT-PCR, Western blot; PMID 26707063
- SPHK1 (sphingosine kinase 1): Luciferase reporter assay, Western blotting, qRT-PCR; PMID 31652455
- STAT1 (signal transducer and activator of transcription 1): Luciferase reporter assay, Western blotting, Microarray, Immunohistochemistry (IHC), Immunofluorescence, qRT-PCR, In situ hybridization, Flow cytometry; PMID 32549769

Weak evidence from CLASH, PMID 23622248 (3):
HOMER2, NAT9, IDH3B

Weak evidence from HITS-CLIP, PMID 19536157 (25):
PIP5K1C, BMPR2, FAM163A, TRMT5, SLITRK4, BCLAF3, SNAP25, RETSAT, RAB3C, PDE3A, ZNF585B, ALDOA, CD109, ENAH, PEBP1, TMEM67, GPR146, COLEC10, SNED1, TMEM151A, MC2R, CCDC18, GJB1, CYB561D1, MTMR7

Weak evidence from HITS-CLIP, PMID 23313552 (2):
MICB, PER2

Weak evidence from HITS-CLIP, PMID 23824327 (22):
- ACAP2 (ArfGAP with coiled-coil, ankyrin repeat and PH domains 2)
- APOH (apolipoprotein H)
- ARL3 (ARF like GTPase 3)
- CSNK2A1 (casein kinase 2 alpha 1)
- EDARADD (EDAR associated via death domain)
- FPR1 (formyl peptide receptor 1)
- GPR180 (G protein-coupled receptor 180)
- HORMAD2 (HORMA domain containing 2)
- IMMP2L (inner mitochondrial membrane peptidase subunit 2)
- NODAL (nodal growth differentiation factor)
- PRR15 (proline rich 15)
- PTGDR2 (prostaglandin D2 receptor 2)
- PTPRT (protein tyrosine phosphatase receptor type T)
- SLC27A4 (solute carrier family 27 member 4)
- TAFAZZIN (tafazzin, phospholipid-lysophospholipid transacylase)
- TBCA (tubulin folding cofactor A)
- TMEM105 (TMEM105 long non-coding RNA)
- TNFSF15 (TNF superfamily member 15)
- TNPO1 (transportin 1)
- TRIM10 (tripartite motif containing 10)
- ZNF490 (zinc finger protein 490)
- ZNF664 (zinc finger protein 664)

Weak evidence from HITS-CLIP, PMID 27418678 (2):
- NFATC3 (nuclear factor of activated T cells 3)
- PSMB5 (proteasome 20S subunit beta 5)

Weak evidence from PAR-CLIP, PMID 20371350 (4):
- CSRP3 (cysteine and glycine rich protein 3)
- PAPLN (papilin, proteoglycan like sulfated glycoprotein)
- XIAP (X-linked inhibitor of apoptosis)
- ZFP36L1 (ZFP36 like 1 zinc finger CCCH-type)

Weak evidence from PAR-CLIP, PMID 21572407 (2):
GLO1 SIKE1

Weak evidence from PAR-CLIP, PMID 22012620 (5):
- CCDC140 (CCDC140 long non-coding RNA)
- ISY1-RAB43 (ISY1-RAB43 readthrough)
- KANK4 (KN motif and ankyrin repeat domains 4)
- LSAMP (limbic system associated membrane protein)
- PROX2 (prospero homeobox 2)

Weak evidence from PAR-CLIP, PMID 22100165 (4):
CD274, DNAJC5G, LIFR, ZMYM2

Weak evidence from PAR-CLIP, PMID 23446348 (1):
EREG

Weak evidence from PAR-CLIP, PMID 23592263 (6):
SLC22A23, H2BC12, NFAT5, CEBPD, ZBTB39, MTRF1L

Weak evidence from PAR-CLIP, PMID 26701625 (3):
- CBX6 (chromobox 6)
- PLCG1 (phospholipase C gamma 1)
- TRAF7 (TNF receptor associated factor 7)

Weak evidence from PAR-CLIP, PMID 27292025 (1):
- RPL13A (ribosomal protein L13a)

microRNA: hsa-miR-103a-2-5p
